Curated chemical-gene interactions, Comparative Toxicogenomics Database
Organism: Macaca fascicularis

The compound results in increased activity of protein:
- GLP1R (PMID 39395609)

Interactions in context:
- [the compound results in increased activity of GLP1R protein] which results in increased abundance of Cyclic AMP (PMID 39395609)

Compound: Liraglutide (MeSH D000069450)
